Caption: Synthesis of inositol pyrophosphate. Overview of the Inositol phosphate pathway, including both lipid dependent and lipid independent routes for synthesis of InsP6. Inositol Pyrophosphate (PPx-InsP) synthesis is indicated in red. Major lipid and inositol species are indicated in black and key enzymes are indicated in brown. A more detailed outline of PPx-InsP synthesis is depicted in Figure 2. The blue and orange asterisks correspond to the colored boxes in Figure 2.
Paper: Biosynthesis and possible functions of inositol pyrophosphates in plants. Sarah P. Williams, et al. Front Plant Sci. 2015;6:67. PMC4325660, F1
Pathway figure: Synthesis of inositol pyrophosphate
